ADAMTSL1: innate immunity interactions
Curated in InnateDB. Organism: Homo sapiens.

- MMP10 interacts with ADAMTSL1 (physical association). peptide array, PMID 24281761